carnosate bioynthesis

Organisms with evidence: Salvia rosmarinus, Salvia fruticosa, Salvia officinalis
Source: PlantCyc 17.0

Steps:
1. geranylgeranyl pyrophosphate => (+)-copalyl pyrophosphate (EC 5.5.1.12; RXN-4861)
   enzyme: (+)-copalyl diphosphate synthase [Picea abies], encoded by TPS-Iso; evidence: PMID 15310829. Note: A cDNA encoding a diterpene synthase was isolated from seedlings of Picea abies L. Karst. The gene was heterologously expressed into E. coli where it was shown to encode for a protein able to catalyze the conversion of geranylgeranyl pyrophosphate (GGPP)) into (+)-isopimara-7,15-diene [PMID 15310829].
   enzyme: (+)-copalyl diphosphate synthase [Abies grandis], encoded by gg-agi; evidence: PMID 8798524, 8053674. Note: An enzyme with abietadiene synthase activity was isolated from Grand Fir pine stems (Abies grandis). A cDNA clone was isolated from the stem tissue of Grand fir saplings using internal digestion fragments of the enzyme. The cDNA cloned and expressed into E. coli where was to encode a single, bifunctional enzyme that carries out the protonation-initiated cyclization (followed by a methyl migration) of geranylgeranyl pyrophosphate to (+)-copalyl pyrophosphate and the ionizatrion-initiated cyclization of (+)-copalyl pyrophosphate to abieta-7,13-diene.
   enzyme: copalyl diphosphate synthase [Salvia fruticosa], encoded by CDS; evidence: PMID 20333525, 26020634. Note: The CDS gene was identified by searching an EST database prepared from a cDNA library constructed from Salvia fruticosa leaf trichome total RNA for potential diterpene synthases. The gene showed homology to the family of copalyl diphosphate synthases. The highly conserved aspartate-rich DxDD motif, which is required for the protonation-dependent cyclization of GGDP, is present in the gene. The predicted mature version of the gene, lacking a putative chloroplast targeting peptide, was cloned with a His tag and expressed in Escherichia coli. The recombinant protein was affinity purified and incubated with GGDP, and GC-MS analysis identified the dephosphorylated product as as copalol, indicating CDS encodes a EC 5.5.1.12, copalyl diphosphate synthase.
   enzyme: ent-copalyl diphosphate synthase [Selaginella moellendorffii], encoded by CPSKSL1; evidence: PMID 21751328. Note: CPSKSL1 encodes a bifunctional enzyme that catalyzes the bicyclization of GGPP to (-)-ent-copalyl diphosphate as well as the downstream formation of a labdane-type diterpene (13E)-labda-7,13-dien-15-ol. Although the biological function of this enzyme has not yet been studied and the presence of (13E)-labda-7,13-dien-15-ol has not been confirmed in Selaginella, this compound has been found in other plant species including Nicotiana setchellii and Cistus incanus.
   enzyme: (+)-copalyl diphosphate synthase [Pinus taeda], encoded by TPS-LAS; evidence: PMID 15911762, 16497345. Note: A (-)-methyl jasmonate-inducible cDNA was isolated from loblolly pine sapling stems. The gene was heterologously expressed into E. coli where it was shown to encode for a protein able to catalyze the conversion of geranylgeranyl pyrophosphate (GGPP)) into abieta-7,13-diene. In addition to abietadiene, this enzyme converts GGPP into three more diterpenes: levopimaradiene, neoabietadiene and palustradiene. The former is in fact the prevalent product (45.5%), followed by abietadiene (27.6%), neoabietadiene (22.4%) and palustradiene (4.5%).
   enzyme: ent-copalyl diphosphate synthase [Selaginella moellendorffii], encoded by MDS; evidence: PMID 22027823. Note: MDS encodes a bifunctional enzyme that first catalyzes the isomerization of GGPP to (-)-ent-copalyl diphosphate followed by the production of the diterpene miltiradiene.
   enzyme: (+)-copalyl diphosphate synthase [Picea abies], encoded by TPS-LAS; evidence: PMID 15310829. Note: A cDNA encoding a diterpene synthase was isolated from seedlings of Picea abies L. Karst. The gene was heterologously expressed into E. coli where it was shown to encode for a protein able to catalyze the conversion of geranylgeranyl pyrophosphate (GGPP)) into abieta-7,13-diene [PMID 15310829]. In addition to abietadiene, this enzyme converts GGPP into three more diterpenes: levopimaradiene, neoabietadiene and palustradiene. The former is in fact the slightly prevalent product (36.5%), followed by abietadiene (32.1%), neoabietadiene (23.2%) and palustradiene (8.1%). Removal of the transit peptide does not improve expression in E. coli. In fact, the full-length clone has the highest diterpene synthase activity.
2. (+)-copalyl pyrophosphate => miltiradiene + pyrophosphate (EC 4.2.3.131; RXN-13338)
   enzyme: multiradiene synthase [Salvia fruticosa], encoded by KSL; evidence: PMID 20333525, 26020634. Note: The KSL gene was identified by searching an EST database prepared from a cDNA library constructed from Salvia fruticosa leaf trichome total RNA for potential diterpene synthases. The gene showed homology to the family of kaurene synthases. A conserved aspartate-rich DDxxD motif, which is required for Mg2+-mediated substrate binding and characteristic of class I diterpene synthases, is present in the gene. The predicted mature version of the gene, lacking a putative chloroplast targeting peptide, was cloned with a His tag and expressed in Escherichia coli, and the recombinant protein was affinity purified. To characterize the enzyme, it was incubated in vitro simultaneously with CDS in order to provide the necessary (+)-copalyl diphosphate substrate. The two enzymes were incubated in the presence of GGDP, and GC-MS and NMR spectroscopy analysis identified the reaction product as miltiradiene, indicating that KSL encodes a EC 4.2.3.131, miltiradiene synthase.
   enzyme: multiradiene synthase [Selaginella moellendorffii], encoded by MDS; evidence: PMID 22027823. Note: MDS encodes a bifunctional enzyme that first catalyzes the isomerization of GGPP to (-)-ent-copalyl diphosphate followed by the production of the diterpene miltiradiene.
3. miltiradiene + an oxidized electron carrier => abieta-8,11,13-triene + a reduced two electron carrier (RXN-16785; spontaneous)
4. abieta-8,11,13-triene + a reduced [NADPH-hemoprotein reductase] + dioxygen => ferruginol + an oxidized [NADPH-hemoprotein reductase] + H2O (EC 1.14.14.175; RXN-16786)
   enzyme: ferruginol synthase [Salvia fruticosa], encoded by FS; evidence: PMID 26020634. Note: In order to identify the P-450 protein(s) involved in the downstream steps of carnosate bioynthesis, RNA-Seq was applied to newly isolated trichomes from young leaves of Salvia fruticosa. Eighteen candidate sequences were identified, but only two of them shared high similarity to known ferruginol synthase genes from Salvia miltiorrhiza and Salvia officinalis [PMID 15075394, 21443633]. PCR amplification and sequencing revealed that both sequences corresponded to a single gene, which was named FS. The gene was expressed in yeast cells that also contained the two upstream diterpene synthase genes involved in carnosate bioynthesis (CDS and KSL), as well as the poplar CPR2 gene, encoding cytochrome P-450 reductase. Analysis of yeast extracts by GC-MS revealed the formation of ferruginol, confirming that the FS gene encodes EC 1.14.13.190, ferruginol synthase.
5. ferruginol + a reduced [NADPH-hemoprotein reductase] + dioxygen => 11-hydroxyferruginol + an oxidized [NADPH-hemoprotein reductase] + H2O (EC 1.14.14.60; RXN-18880)
   no enzyme is linked to this step in the database
6. 11-hydroxyferruginol + a reduced [NADPH-hemoprotein reductase] + dioxygen => carnosate + an oxidized [NADPH-hemoprotein reductase] + H2O + H+ (EC 1.14.14.61; RXN-18881)
   no enzyme is linked to this step in the database

Genes (8): TPS-Iso, gg-agi, CDS, CPSKSL1, TPS-LAS, MDS, KSL, FS

Identifier: PWY-7680
Pathway class: Diterpenoid Biosynthesis
Linked pathways: geranylgeranyl pyrophosphate -> superpathway of geranylgeranyl pyrophosphate biosynthesis II (via MEP)
Expected taxonomic range: Lamiaceae
References: PMID 26020634, 19905026, 24569175, 24108414, 23812755

Summary:
Carnosic acid is a natural benzenediol abietane diterpene synthesized by some members of the Lamiaceae family. Due to its strong antioxidant [PMID 14582962, 22957812], anti-inflammatory [PMID 18508031, 22511203] and anticancer [PMID 23531917, 23614740] properties it is of high importance for the food and cosmetic industry, and may also have pharmaceutical applications. It is currently used as a preservative or antioxidant in food and nonfood products such as toothpaste, mouthwash and chewing gum. The biosynthesis of all phenolic diterpenes starts with two successive cyclization events [PMID 19905026]. The initial cyclization converts the common diterpene precursorgeranylgeranyl diphosphate (GGDP) to one of the various stereoisomers of copalyl diphosphate. This in turn is a substrate for a second diterpene synthase that forms a specific polycyclic compound. The formation of the parent skeleton is often followed by cytochrome P-450 monooxygenases that catalyze secondary transformations. Both Salvia fruticosa and Rosmarinus officinalis (rosmary) are known to be rich in carnosate. The CDS and KSL genes of Rosmarinus officinalis, which encode EC 5.5.1.12, copalyl diphosphate synthase and EC 4.2.3.131, miltiradiene synthase, respectively, were identified based on their similarity to genes from Salvia miltiorrhiza [PMID 24569175]. It has been shown that miltiradiene can be converted non-enzymatically to abietatriene, although it is possible that this transformation is catalyzed by an as-yet unknown enzyme in plantae [PMID 24108414]. The next step is catalyzed by EC 1.14.13.190, ferruginol synthase, a cytochrome P-450 monooxygenase that converts abietatriene to ferruginol. Several forms have been characterized, including CYP76AH1 from Salvia miltiorrhiza [PMID 23812755] and CYP76AH4 from Rosmarinus officinalis [PMID 24108414]. Orthologous genes for all three enzymes have also been identified and characterized from Salvia fruticosa [PMID 26020634]. The final steps, leading from ferruginol to carnosate, have not been characterized as of 2015.
